Reaction: 1-heptadecanoyl-sn-glycero-3-phosphocholine [side 1] = 1-heptadecanoyl-sn-glycero-3-phosphocholine [side 2]
Mass and charge balanced. Transport between compartments.
Compounds:
- 1-heptadecanoyl-sn-glycero-3-phosphocholine (MNXM60745; chebi:74340), C25H52NO7P, charge 0, SMILES CCCCCCCCCCCCCCCCC(=O)OC[C@@H](O)COP(=O)([O-])OCC[N+](C)(C)C

The same reaction in each source database:
- BiGG: 1-Heptadecanoylglycerophosphocholine [model boundary] = 1-Heptadecanoylglycerophosphocholine [extracellular]
- BiGG: 1-Heptadecanoylglycerophosphocholine [cytosol] = 1-Heptadecanoylglycerophosphocholine [extracellular]
- VMH: 1-Heptadecanoylglycerophosphocholine [extracellular] => 1-Heptadecanoylglycerophosphocholine [cytosol]

Names: Exchange of 1-Heptadecanoylglycerophosphocholine; Transport of 1-Heptadecanoylglycerophosphocholine, Vescicular

Source identifiers: BiGG EX_pcholhep_hs_e, BiGG PCHOLHEP_HSt1e, VMH PCHOLHEP_HSt1e
MetaNetX MNXR156970
